saponin biosynthesis IV (MetaCyc pathway; reactions matched in BKMS-react)

-  (EC 2.4.1): UDP-alpha-D-glucose + hederagenin = hederagenin-28-O-beta-D-glucoside + UDP
   note: natural substrates
   ids: MetaCyc RXN-19686
-  (EC 2.4.1): UDP-alpha-D-glucose + medicagenate = medicagenate-28-O-beta-D-glucoside + UDP + H+
   note: natural substrates
   ids: MetaCyc RXN-19687
-  (EC 2.4.1): UDP-alpha-D-glucose + soyasapogenol B = soyasapogenol B-22-O-beta-D-glucoside + UDP + H+
   note: natural substrates
   ids: MetaCyc RXN-19688
-  (EC 2.4.1): UDP-alpha-D-glucose + soyasapogenol B = soyasapogenol B-3-O-beta-D-glucoside + UDP + H+
   note: natural substrates
   ids: MetaCyc RXN-19689
-  (EC 2.4.1): UDP-alpha-D-glucose + soyasapogenol E = soyasapogenol E-23-O-beta-D-glucoside + UDP + H+
   note: natural substrates
   ids: MetaCyc RXN-19690
-  (EC 2.4.1): UDP-alpha-D-glucose + medicagenate = medicagenate-23-O-beta-D-glucoside + UDP
   note: natural substrates
   ids: MetaCyc RXN-9035
-  (EC 2.4.1): UDP-alpha-D-glucose + hederagenin = hederagenin-3-O-beta-D-glucoside + UDP + H+
   note: natural substrates
   ids: MetaCyc RXN-9036
-  (EC 2.4.1): UDP-alpha-D-glucose + soyasapogenol B = soyasapogenol-B-23-O-beta-D-glucoside + UDP + H+
   note: natural substrates
   ids: MetaCyc RXN-9037
-  (EC 2.4.1): UDP-alpha-D-glucose + soyasapogenol E = soyasapogenol-E-3-O-beta-D-glucoside + UDP + H+
   note: natural substrates
   ids: MetaCyc RXN-9038
Gene names in square brackets are Swiss-Prot proteins with that EC number.